DTTP biosynthesis in Cupriavidus necator (strain ATCC 17699 / DSM 428 / KCTC 22496 / NCIMB 10442 / H16 / Stanier 337) (Ralstonia eutropha)

Class: Pyrimidine metabolism

Member: Thymidylate synthase, gene thyA (H16_A2703), UniProt Q0K889, EC 2.1.1.45
  dUMP + (6R)-5,10-methylene-5,6,7,8-tetrahydrofolate = 7,8-dihydrofolate + dTMP [RHEA:12104]
  Location: Cytoplasm
  Function: Catalyzes the reductive methylation of 2'-deoxyuridine-5'-monophosphate (dUMP) to 2'-deoxythymidine-5'-monophosphate (dTMP) while utilizing 5,10-methylenetetrahydrofolate (mTHF) as the methyl donor and reductant in the reaction, yielding dihydrofolate (DHF) as a by-product. This enzymatic reaction provides an intracellular de novo source of dTMP, an essential precursor for DNA biosynthesis.
  Evidence for the pathway: by sequence model
